Curated chemical-gene interactions, Comparative Toxicogenomics Database
Organism: Gallus gallus

The compound results in decreased expression of mRNA:
- BMP4, FGF8, MSX1, MSX2, RARB (PMID 15581867)

Compound: citral (MeSH C007076)
